# Dyskeratosis Congenita
Organism: Homo sapiens
Source: DisGeNet, disease

Members (11):
- CTC1, DKC1, GAR1, NHP2, NOP10, PARN, RTEL1, TERT, TINF2, USB1, WRAP53